A biochemical reaction

Equation
Acyl-CoA + Electron-transferring flavoprotein <=> 2,3-Dehydroacyl-CoA + Reduced electron-transferring flavoprotein

Compounds
  Acyl-CoA (C00040, C22H35N7O17P3SR)
  2,3-Dehydroacyl-CoA (C00605, C24H37N7O17P3SR)
  Electron-transferring flavoprotein (C04253)
  Reduced electron-transferring flavoprotein (C04570)

Name of this reaction: acyl-CoA:electron-transfer flavoprotein 2,3-oxidoreductase
KEGG reaction R00392

Enzymes
  and (EC 1.3.8.7)
  1.3.99.14 cyclohexanone dehydrogenase (EC 1.3.8.8)

Comment
  general reaction

Cross-references
  RHEA: 14480 17724
